Regulator: OTX2 (orthodenticle homeobox 2)
Species: Homo sapiens
Database: CollecTRI2
Regulator class: DNA-binding transcription factor
Content: signed links from curated resources and from text mining of abstracts (ExTRI2); counts in brackets are statements of an increase or a decrease

Activated targets (70):
- ACTA2 (actin alpha 2, smooth muscle): ExTRI2; PMID 30718229
- ARGFX (arginine-fifty homeobox): ExTRI2; PMID 20565723
- AURKA (aurora kinase A): ExTRI2, TRRUST (2 up, 0 down); PMID 21047732
- BEST1 (bestrophin 1): ExTRI2, TRRUST, SIGNOR, NTNU Curated (9 up, 0 down); PMID 18849347, 20530484
- CABP5 (calcium binding protein 5): ExTRI2; PMID 18667607
- CCNG2 (cyclin G2): ExTRI2, TRRUST (2 up, 0 down); PMID 21047732
- CDC25C (cell division cycle 25C): ExTRI2, TRRUST (2 up, 0 down); PMID 21047732
- CDH4 (cadherin 4): ExTRI2; PMID 10477297
- CDKN1A (cyclin dependent kinase inhibitor 1A): ExTRI2 (3 up, 0 down); PMID 30928384
- CDKN2A (cyclin dependent kinase inhibitor 2A): ExTRI2 (3 up, 0 down); PMID 37969391
- CNGB3 (cyclic nucleotide gated channel subunit beta 3): ExTRI2; PMID 24456169
- CRX (cone-rod homeobox): ExTRI2, GEREDB (5 up, 1 down); PMID 17467693, 14625556, 16363664, 16539656, 26397460, 37181651, 21602925
- DCT (dopachrome tautomerase): ExTRI2, TRRUST, GOA (3 up, 0 down); PMID 12559959
- DKK1 (dickkopf Wnt signaling pathway inhibitor 1): ExTRI2 (3 up, 0 down); PMID 19615442, 25231759, 11171400
- EED (embryonic ectoderm development): ExTRI2; PMID 23179372
- EFNA2 (ephrin A2): ExTRI2; PMID 10477297
- EN2 (engrailed homeobox 2): ExTRI2 (2 up, 0 down); PMID 11784058, 10477297
- EZH2 (enhancer of zeste 2 polycomb repressive complex 2 subunit): ExTRI2; PMID 23179372
- FGF8 (fibroblast growth factor 8): ExTRI2, GEREDB (7 up, 2 down); PMID 17060451, 19603509, 15790971, 11748135, 11731459, 11231064, 15105370, 9342056 and 2 more
- FN1 (fibronectin 1): ExTRI2; PMID 30718229
- FOS (Fos proto-oncogene, AP-1 transcription factor subunit): ExTRI2; PMID 18784307
- FOXC1 (forkhead box C1): ExTRI2; PMID 26406991
- GNRH1 (gonadotropin releasing hormone 1): ExTRI2, NTNU Curated (18 up, 1 down); PMID 19965921, 21436260, 22761896, 10935548, 19401468, 30739114, 29945085
- GRM6 (glutamate metabotropic receptor 6): ExTRI2; PMID 18667607
- GSC (goosecoid homeobox): ExTRI2, GEREDB (3 up, 0 down); PMID 10926781
- HESX1 (HESX homeobox 1): ExTRI2, TRRUST (10 up, 0 down); PMID 18628516, 10477297, 18728160, 19965921, 27299576, 18854396, 9449667
- HMGA2 (high mobility group AT-hook 2): ExTRI2; PMID 27036552
- IGF1 (insulin like growth factor 1): TRRUST; PMID 21047732
- IGFBP7 (insulin like growth factor binding protein 7): ExTRI2; PMID 21047732
- IL6 (interleukin 6): ExTRI2, TRRUST (2 up, 0 down); PMID 21047732
- LEFTY1 (left-right determination factor 1): ExTRI2; PMID 19615442, 11171400
- LIN28A (lin-28 RNA binding posttranscriptional regulator A): ExTRI2 (3 up, 0 down); PMID 27920151
- LMX1A (LIM homeobox transcription factor 1 alpha): ExTRI2 (2 up, 0 down); PMID 17670789, 20035737
- MSX1 (msh homeobox 1): ExTRI2, NTNU Curated (5 up, 0 down); PMID 17499211, 26406991
- MYBL1 (MYB proto-oncogene like 1): ExTRI2; PMID 31163126
- MYC (MYC proto-oncogene, bHLH transcription factor): ExTRI2 (4 up, 0 down); PMID 37709738, 26397460, 20028867
- NCAM1 (neural cell adhesion molecule 1): ExTRI2 (3 up, 0 down); PMID 10216227, 9753681
- NEK2 (NIMA related kinase 2): ExTRI2; PMID 28213356
- NEUROG2 (neurogenin 2): ExTRI2, Pavlidis2021 (2 up, 0 down); PMID 25804738, 31163126
- NRL (neural retina leucine zipper): ExTRI2; PMID 21865162, 21673114
- NRP1 (neuropilin 1): ExTRI2; PMID 20573704
- NRP2 (neuropilin 2): ExTRI2; PMID 20573704
- OLIG2 (oligodendrocyte transcription factor 2): ExTRI2; PMID 31163126
- OTX1 (orthodenticle homeobox 1): ExTRI2; PMID 9895322
- OXR1 (oxidation resistance 1): ExTRI2; PMID 28620275
- PAX2 (paired box 2): ExTRI2 (2 up, 0 down); PMID 11231064, 9449667
- PDE6C (phosphodiesterase 6C): ExTRI2; PMID 24456169
- PLXNC1 (plexin C1): ExTRI2; PMID 29038581
- POU1F1 (POU class 1 homeobox 1): ExTRI2, TRRUST (6 up, 0 down); PMID 18628516, 19965921, 27299576, 18854396
- PRDM1 (PR/SET domain 1): ExTRI2 (4 up, 1 down); PMID 35831950, 20463215, 32562755, 25155555, 24125957, 28829770
- PTPRZ1 (protein tyrosine phosphatase receptor type Z1): ExTRI2; PMID 9753681
- PVALB (parvalbumin): ExTRI2 (3 up, 0 down); PMID 33963285, 35721494, 29771284, 18692473, 24384227
- RAX (retina and anterior neural fold homeobox): ExTRI2; PMID 19397404
- RBBP4 (RB binding protein 4, chromatin remodeling factor): ExTRI2; PMID 23179372
- RBP3 (retinol binding protein 3): ExTRI2, HTRI, TRRUST, SIGNOR, DoRothEA_A (11 up, 0 down); PMID 10372988, 10354480, 18628516, 19965921
- RCVRN (recoverin): ExTRI2 (2 up, 0 down); PMID 24456169, 15557469
- RGR (retinal G protein coupled receptor): ExTRI2, NTNU Curated; PMID 24634209
- RLBP1 (retinaldehyde binding protein 1): ExTRI2, NTNU Curated; PMID 24634209
- RPE65 (retinoid isomerohydrolase RPE65): ExTRI2, NTNU Curated; PMID 24634209
- SHISA2 (shisa family member 2): ExTRI2; PMID 17481602
- SIX3 (SIX homeobox 3): ExTRI2 (2 up, 0 down); PMID 9449667, 10477297
- SLIT2 (slit guidance ligand 2): ExTRI2; PMID 20573704
- SUZ12 (SUZ12 polycomb repressive complex 2 subunit): ExTRI2; PMID 23179372
- TGFB2 (transforming growth factor beta 2): ExTRI2; PMID 30718229
- TRPC1 (transient receptor potential cation channel subfamily C member 1): ExTRI2; PMID 12663655
- TYR (tyrosinase): ExTRI2, TRRUST (3 up, 0 down); PMID 22259223, 12663655
- UGT1A7 (UDP glucuronosyltransferase family 1 member A7): ExTRI2 (2 up, 0 down); PMID 20573704
- VSX2 (visual system homeobox 2): ExTRI2; PMID 32562755, 18667607, 20110327
- WNT1 (Wnt family member 1): ExTRI2, GEREDB (4 up, 0 down); PMID 15790971, 10477297, 33954290, 11231064, 9449667
- ZHX1 (zinc fingers and homeoboxes 1): ExTRI2; PMID 26406991

Repressed targets (33):
- SOX1 (SRY-box transcription factor 1): ExTRI2; PMID 32905879
- ESRRB (estrogen related receptor beta): ExTRI2 (0 up, 3 down); PMID 30567463, 27924227
- MYOD1 (myogenic differentiation 1): ExTRI2; PMID 22986744
- LMX1B (LIM homeobox transcription factor 1 beta): ExTRI2; PMID 26444681
- PAX3 (paired box 3): ExTRI2 (1 up, 2 down); PMID 32686664, 11641229, 16738237
- PITPNM1 (phosphatidylinositol transfer protein membrane associated 1): ExTRI2; PMID 21602925
- KISS1 (KiSS-1 metastasis suppressor): ExTRI2 (0 up, 2 down); PMID 6553074
- PAX6 (paired box 6): ExTRI2, TRRUST (2 up, 1 down); PMID 22085933, 32686664
- TNFSF13 (TNF superfamily member 13): ExTRI2; PMID 21602925
- LHX1 (LIM homeobox 1): ExTRI2 (2 up, 1 down); PMID 25231759, 16738237
- JARID2 (jumonji and AT-rich interaction domain containing 2): ExTRI2; PMID 23179372
- ZHX2 (zinc fingers and homeoboxes 2): ExTRI2; PMID 26406991
- KDM7A (lysine demethylase 7A): ExTRI2; PMID 23179372
- PAX7 (paired box 7): ExTRI2 (1 up, 1 down); PMID 11641229, 16738237
- MIR1343 (microRNA 1343): ExTRI2; PMID 30567463
- KLF4 (KLF transcription factor 4): ExTRI2; PMID 30567463
- ISL1 (ISL LIM homeobox 1): ExTRI2; PMID 16738237
- BMP5 (bone morphogenetic protein 5): ExTRI2; PMID 20493948
- CFTR (CF transmembrane conductance regulator): ExTRI2; PMID 33386644
- NANOG (Nanog homeobox): ExTRI2 (1 up, 6 down); PMID 27924227, 33999993, 27292645
- POU5F1 (POU class 5 homeobox 1): ExTRI2 (0 up, 5 down); PMID 33999993, 27924227, 27292645
- KDM6A (lysine demethylase 6A): ExTRI2; PMID 23179372
- KDM6B (lysine demethylase 6B): ExTRI2; PMID 23179372
- ASCL1 (achaete-scute family bHLH transcription factor 1): ExTRI2 (1 up, 1 down); PMID 16738237, 31163126
- SLC6A3 (solute carrier family 6 member 3): ExTRI2 (0 up, 3 down); PMID 21086067, 21057506
- SHH (sonic hedgehog signaling molecule): ExTRI2, GEREDB (1 up, 1 down); PMID 11291866, 15105370
- NEUROD1 (neuronal differentiation 1): ExTRI2; PMID 21602925
- SOX2 (SRY-box transcription factor 2): ExTRI2, NTNU Curated (0 up, 3 down); PMID 23145006, 30567463, 27292645
- KCNJ6 (potassium inwardly rectifying channel subfamily J member 6): ExTRI2 (0 up, 2 down); PMID 21057506, 21086067
- TNC (tenascin C): ExTRI2, NTNU Curated (1 up, 3 down); PMID 9174161, 10069392, 9753681
- CCDC126 (coiled-coil domain containing 126): ExTRI2; PMID 21602925
- NKX2-2 (NK2 homeobox 2): ExTRI2; PMID 15105370
- GADD45B (growth arrest and DNA damage inducible beta): ExTRI2 (1 up, 1 down); PMID 29771284

Targets with no sign in the literature, given a positive sign by the database's default rules (20):
- DNMT3A (DNA methyltransferase 3 alpha): ExTRI2; PMID 33526924
- FGF19 (fibroblast growth factor 19): ExTRI2; PMID 12915315
- IKBKG (inhibitor of nuclear factor kappa B kinase regulatory subunit gamma): ExTRI2; PMID 10372988
- CHP1 (calcineurin like EF-hand protein 1): ExTRI2; PMID 23364326
- TGM2 (transglutaminase 2): ExTRI2; PMID 23364326
- LHX3 (LIM homeobox 3): ExTRI2; PMID 31845906
- SEMA3C (semaphorin 3C): ExTRI2; PMID 33954290
- MDK (midkine): ExTRI2; PMID 33954290
- GJB6 (gap junction protein beta 6): ExTRI2; PMID 33893086
- MITF (melanocyte inducing transcription factor): GEREDB; PMID 20463321
- ELAVL2 (ELAV like RNA binding protein 2): ExTRI2; PMID 33564309
- TTR (transthyretin): ExTRI2; PMID 34445655
- PRPH2 (peripherin 2): ExTRI2; PMID 20447394
- FGF10 (fibroblast growth factor 10): ExTRI2; PMID 31845906
- VSX1 (visual system homeobox 1): ExTRI2; PMID 20110327
- SMAD1 (SMAD family member 1): ExTRI2; PMID 30446626
- WNT4 (Wnt family member 4): ExTRI2; PMID 23364326
- BARHL2 (BarH like homeobox 2): ExTRI2; PMID 25281935
- XPO1 (exportin 1): ExTRI2; PMID 23867227, 30971410
- DNMT3B (DNA methyltransferase 3 beta): ExTRI2; PMID 33526924
